Caption: (A) wBm require pyruvate for intracellular glucose and energy production. Parasite glycolytic enzymes (GE) are clustered to the bacterial surface in a complex with wBm00432, which can support the conversion of the intracellular glucose into pyruvate. Pyruvate is then utilized by the bacteria either for energy production or gluconeogenesis. (B) Bacteria change the expression of host genes that are involved in the glycogen metabolic pathway. A decline in bacterial fitness due to antibiotic treatment increases glucose levels and decreases utilization of glycogen, resulting in an increase in glycogen stores as well. Abbreviations: TCA: tricarboxylic acid cycle, GS: glycogen synthase, GP: glycogen phosphorylase, GSK-3: glycogen synthase phosphatase-3, HK: hexokinase, G-6-P: glucose-6-phosphate.
Paper: Glucose and Glycogen Metabolism in Brugia malayi Is Associated with Wolbachia Symbiont Fitness. Denis Voronin, et al. PLoS One. 2016;11(4):e0153812. PMC4831766, F6
Pathway figure: Glucose and Glycogen Metabolism in Brugia malayi Is Associated with Wolbachia Symbiont Fitness
